Organism: Bos taurus
Type: enzyme
General function: Involved in zinc ion binding

Associated metabolites
Zinc

Protein: ZFAND2B protein (gene ZFAND2B, UniProt A6H743, BMDBP02477)